Tyrosine-protein kinase Fes/Fps (gene FES, UniProt P07332, HMDBP01494, locus 15q26.1); also called Proto-oncogene c-Fes, Proto-oncogene c-Fps

Organism: Homo sapiens
Type: enzyme
EC: 2.7.10.2
General function: Involved in protein kinase activity
Specific function: ATP + a [protein]-L-tyrosine = ADP + a [protein]-L-tyrosine phosphate
Domains: SH2 (PF00017), Pkinase_Tyr (PF07714), FCH (PF00611)

Associated metabolites:
Adenosine triphosphate; ADP

Gene Ontology:
Function: protein kinase activity; protein tyrosine kinase activity; non-membrane spanning protein tyrosine kinase activity; protein binding; atp binding; adenyl ribonucleotide binding; adenyl nucleotide binding; purine nucleoside binding; nucleoside binding; kinase activity; transferase activity, transferring phosphorus-containing groups; transferase activity; binding; catalytic activity
Process: peptidyl-tyrosine phosphorylation; protein amino acid phosphorylation; phosphorylation; phosphate metabolic process; phosphorus metabolic process; cellular metabolic process; metabolic process

References:
PMID 14702039, PMID 15489334, PMID 19369195, PMID 17344846, PMID 2179816, PMID 4065096, PMID 15929003